Target: PTCH2
Organism: Homo sapiens
Identifier: Q9Y6C5
Protein name: Protein patched homolog 2

Regulation collected from pathway and interaction resources:
1. GLI2 (Transcription activator GLI2) activates PTCH2 [ACSN, Wang; PMID 11001584, 11493558, 14555646, 15087129, 15140221, 15520176, 16054035, 16396903, 16406505, 16413481, 16571352, 16880536, 17000779, 17845852, 18497536, 18698484, 18813803, 19049965, 19190345, 20107231, 20143239, 20712011, 9216996, 9609833]
2. GLI1 (Transcription activator GLI1) activates PTCH2 [ACSN, Wang; PMID 11001584, 11960000, 12138125, 14555646, 15087129, 15520176, 16054035, 16158046, 16328026, 16396903, 16406505, 16571352, 16880536, 17000779, 17035233, 18813803, 19190345, 19219074, 19736394, 20107231, 21059263, 21442356]
3. GLI3 (Transcription activator GLI3) inhibits (majority of sources) or activates PTCH2 [ACSN, Wang; PMID 11001584, 12435627, 15087129, 16054035, 16169709, 16396903, 16406505, 16413481, 16880536, 17000779, 19032343, 19114989, 19809516, 20107231, 20562908, 21234400, 9216996]
4. DHH (Desert hedgehog protein) activates PTCH2 [CancerCellMap, CellTalkDB, Cui2007, EMBRACE, Fantom5, HPMR, HPRD, KEGG-MEDICUS, NetPath, Ramilowski2015, SPIKE, STRING, SignaLink3, Wang, connectomeDB2020, iTALK; PMID 98118519811851, 9811851, 11331587, 23331499]
5. IHH (Indian hedgehog protein) activates (majority of sources) or inhibits PTCH2 [CancerCellMap, CellTalkDB, Cellinker, Cui2007, EMBRACE, Fantom5, HPRD, ICELLNET, KEGG-MEDICUS, NetPath, Ramilowski2015, SIGNOR, SPIKE, STRING, SignaLink3, Wang, connectomeDB2020, iTALK; PMID 9811851, 29274272, 23331499]
6. SHH (Sonic hedgehog protein) activates (majority of sources) or inhibits PTCH2 [CellTalkDB, Cellinker, Cui2007, EMBRACE, Fantom5, HPRD, KEGG-MEDICUS, NetPath, Ramilowski2015, SIGNOR, SPIKE, STRING, SignaLink3, Wang, connectomeDB2020, iTALK; PMID 9811851, 23331499]
7. AR (Androgen receptor) regulates transcription of PTCH2 [HTRIdb; PMID 20610535]
8. FOXP3 (Forkhead box protein P3) regulates transcription of PTCH2 [HTRIdb; PMID 20554955]
9. GLI1 (Transcription activator GLI1) induces transcription of PTCH2 [ARACNe-GTEx, GEREDB, KEGG, KEGG-MEDICUS, DoRothEA confidence D; PMID 19860666]
10. GLI3 (Transcription activator GLI3) induces transcription of PTCH2 [HOCOMOCO, KEGG, KEGG-MEDICUS, TFactS, DoRothEA confidence A; PMID 14691458]
11. Transcription factors without a cited paper, each induces transcription of PTCH2: GLI2 [ARACNe-GTEx, KEGG, KEGG-MEDICUS, DoRothEA confidence D]

Intercellular roles and location: adhesion, cell adhesion, cell surface, extracellular, intracellular, plasma membrane, plasma membrane transmembrane, receptor, transmembrane
NetPath pathways: Hedgehog
SignaLink pathways: Hedgehog